MNXR201564: reaction in the MetaNetX namespace

Reaction: 2 Na(+) [side 1] + 5alpha-dihydrotestosterone sulfate [side 1] = 2 Na(+) [side 2] + 5alpha-dihydrotestosterone sulfate [side 2]
Mass and charge balanced. Transport between compartments.
Compounds:
- Na(+) (MNXM27; chebi:29101), Na, charge 1, SMILES [Na+]
- 5alpha-dihydrotestosterone sulfate (MNXM726151; chebi:136982), C19H29O5S, charge -1, SMILES C[C@]12CCC(=O)C[C@@H]1CC[C@@H]1[C@@H]2CC[C@]2(C)[C@@H](OS(=O)(=O)[O-])CC[C@@H]12

The same reaction in each source database:
- Rhea 71355: 5alpha-dihydrotestosterone sulfate(out) + 2 Na(+)(out) = 5alpha-dihydrotestosterone sulfate(in) + 2 Na(+)(in)
